# Pyrethric acid <=> Pyrethroyl-CoA
KEGG reaction R13658

[Equation]
Pyrethric acid <=> Pyrethroyl-CoA
